Pathway figure: Novel base-metal multifunctional catalyst for the synthesis of 2-amino-3-cyano-4H-chromenes by a multicomponent tandem oxidation process
Paper: A novel base-metal multifunctional catalyst for the synthesis of 2-amino-3-cyano-4H-chromenes by a multicomponent tandem oxidation process. Farhad Omarzehi Chahkamali, et al. Sci Rep. 2022;12:2867. PMC8861043, F16

Caption: Proposed mechanism pathway for the preparation of functionalized-4H-chromenes via a multicomponent TOP catalyzed by (γ-Fe2O3-Im-Py)2WO4 as a multifunctional catalyst.
